CTK2
Saccharomyces cerevisiae, iPTMnet

Note: the organism is that of the substrates

Substrates (phosphorylation sites) (1):
- RPO21 (DNA-directed RNA polymerase II core subunit RPO21): S1543 (PhosphoGRID); S1550 (PhosphoGRID); S1557 (PhosphoGRID); S1564 (PhosphoGRID); S1571 (PhosphoGRID); S1578 (PhosphoGRID); S1585 (PhosphoGRID); S1592 (PhosphoGRID); S1599 (PhosphoGRID); S1606 (PhosphoGRID); S1613 (PhosphoGRID); S1620 (PhosphoGRID); S1627 (PhosphoGRID); S1634 (PhosphoGRID); S1641 (PhosphoGRID); S1648 (PhosphoGRID); S1655 (PhosphoGRID); S1662 (PhosphoGRID); S1669 (PhosphoGRID); S1676 (PhosphoGRID); S1683 (PhosphoGRID); S1690 (PhosphoGRID); S1697 (PhosphoGRID); S1704 (PhosphoGRID); S1711 (PhosphoGRID); S1718 (PhosphoGRID); PMID 10594013, 11018013, 11751637, 12972617, 20818391, 9237170
